L-2-hydroxyglutarate oxidase LhgO (lhgO, b2660, UniProt P37339)

Organism: Escherichia coli K-12 MG1655
EC: 1.1.5.13
Specific function: Oxidizes L-2-hydroxyglutarate, probably to recover alpha-ketoglutarate mistakenly reduced by other enzymes or formed during growth on propionate. Oxidizes L-2-hydroxyglutarate, probably to recover alpha-ketoglutarate mistakenly reduced by other enzymes or formed during growth on propionate.

Reactions:
(S)-2-hydroxy acid + Oxygen => 2-oxo acid + Hydrogen peroxide

Metabolites:
Hydrogen peroxide; L-2-Hydroxyglutaric acid; Oxygen

References:
PMID 9278503, PMID 7984428, PMID 16738553, PMID 18390652, PMID 14731280, PMID 8297211, PMID 9205837